MNXR180699: fatty acid omega-hydroxylase (18:2(9Z,12Z))

Reaction: reduced cytochrome P450 + linoleic acid (all cis C18:2) n-6 + O2 = Omega hydroxy linoleate (18:2(9Z,12Z)) + oxidized cytochrome P450 + H2O
Not balanced or not checked.
Compounds:
- reduced cytochrome P450 (MNXM12867; chebi:4058)
- linoleic acid (all cis C18:2) n-6 (MNXM527963; seedM:cpd30347)
- O2 (MNXM735438; chebi:15379), O2, charge 0, SMILES O=O
- Omega hydroxy linoleate (18:2(9Z,12Z)) (MNXM149144; biggM:whlnlc)
- oxidized cytochrome P450 (MNXM66023; chebi:4057)
- H2O (WATER; mnx:WATER), H2O, charge 0, SMILES [H]O[H]

The same reaction in each source database:
- ModelSEED rxn34752 (fatty acid omega-hydroxylase (18:2(9Z,12Z)); R_FAH1829Z12Z): O2 + Reduced flavoprotein (cytochrome P-450) + linoleic acid (all cis C18:2) n-6 = H2O + Oxidized flavoprotein (cytochrome P-450) + omega hydroxy linoleate (18:2(9Z,12Z))
